Target: TUB
Organism: Homo sapiens
Identifier: P50607
Protein name: Tubby protein homolog

Regulation collected from pathway and interaction resources:
ABL1 (Tyrosine-protein kinase ABL1) activates TUB [HPRD, PhosphoPoint, SPIKE; PMID 10455176, 20841568]
JAK2 (Tyrosine-protein kinase JAK2) acts on TUB [HPRD, PhosphoPoint; PMID 10455176]
LCK (Tyrosine-protein kinase Lck) acts on TUB [HPRD, PhosphoPoint; PMID 10455176]
SRC (Proto-oncogene tyrosine-protein kinase Src) acts on TUB [HPRD, PhosphoPoint; PMID 10455176]
Small molecules without a cited paper, each acts on TUB: 11354606, 148124, 5311497, 6445540, 9854073 [CancerDrugsDB]
Binding partners, no direction known: GNB1 [Cui2007, Wang]; INPP5J [Cui2007, Wang]; PLCB1 [Cui2007, Wang]

Intercellular roles and location: ecm, extracellular, intracellular, ligand, plasma membrane, receptor, secreted